# Nadroparin Action Pathway (SMP0126171, PW127755)

Organism: Homo sapiens
Category: Drug Action

## Summary
Nadroparin is a heparin with a low molecular weight, with the brand name Fraxiparine. Its mechanism of action after subcutaneous administration causes it to bind to antithrombin III and inactive factor Xa. The inactivation of factor Xa halted the conversion of prothrombin to thrombin and also halts the conversion of fibrinogen. This inhibits the coagulation cascade, afterwards, Nadroparin is metabolized in the liver. Later it is eliminated through the kidneys, too much nadroparin can cause osteopenia, skin necrosis, thrombocytosis, thrombocytopenia, eosinophilia, calcinosis and severe bleeding.

## Proteins
Antithrombin-III (SERPINC1, P01008); Coagulation factor X (F10, P00742); Prothrombin (F2, P00734); Fibrinogen alpha chain (FGA, P02671); Fibrinogen beta chain (FGB, P02675); Fibrinogen gamma chain (FGG, P02679)

## Compounds and other labels in the diagram
Calcium; Inhibition

## References
PMID 7495071, PMID 8707165, PMID 9158210, PMID 6688357, PMID 2990550, PMID 14702039, PMID 6298709, PMID 6572945, PMID 8476848, PMID 1902434, PMID 3768336, PMID 15489334